Reactions and enzymes of one metabolic pathway
1. long-chain fatty acid + soluble [acyl-carrier protein] + ATP = long-chain fatty acyl-[acyl-carrier protein] + AMP + diphosphate
   enzyme: long-chain-fatty-acid-[acyl-carrier-protein] ligase (EC 6.2.1.20) [Escherichia coli K-12 aas; Arabidopsis thaliana AAE15]
   note: natural substrates, generic, protein
   ids: MetaCyc ACYLACPSYNTH-RXN
2. long-chain fatty aldehyde + soluble [acyl-carrier protein] + NADP+ = long-chain fatty acyl-[acyl-carrier protein] + NADPH + H+
   enzyme: long-chain acyl-[acyl-carrier-protein] reductase (EC 1.2.1.80)
   note: natural substrates, generic, protein
   ids: MetaCyc RXN-11706
3. long-chain fatty aldehyde + soluble [acyl-carrier protein] + NAD+ = long-chain fatty acyl-[acyl-carrier protein] + NADH + H+
   enzyme: long-chain acyl-[acyl-carrier-protein] reductase (EC 1.2.1.80)
   note: natural substrates, generic, protein
   ids: MetaCyc RXN-11706_WOP
4. long-chain fatty aldehyde + dioxygen + NADPH + H+ = long-chain alkane + formate + H2O + NADP+
   enzyme: aldehyde oxygenase (deformylating) (EC 4.1.99.5) [Arabidopsis thaliana CER1, CER3]
   note: natural substrates, generic
   ids: MetaCyc RXN-13262
Gene names in square brackets are Swiss-Prot proteins with that EC number.

Pathway: alkane biosynthesis I (MetaCyc pathway; reactions matched in BKMS-react)